EC 2.8.2.17: chondroitin 6-sulfotransferase (BRENDA) (part 1 of 2)
BRENDA pathways: sulfated glycosaminoglycan metabolism
MetaCyc pathways: chondroitin sulfate biosynthesis

Nakanishi, Y.; Shimizu, M.; Otsu, K.; Kato, S.; Tsuji, M.; Suzuki, S. A terminal 6-sulfotransferase catalyzing a synthesis of N-acetylgalactosamine 4,6-bissulfate residue at the nonreducing terminal position of chondroitin sulfate (1981), J. Biol. Chem., 256, 5443-5449.
Organisms: Coturnix japonica
Protein: Quail
Natural substrates and products: 3'-phosphoadenylylsulfate + chondroitin 4-sulfate -> adenosine 3',5'-bisphosphate + chondroitin 4,6-bissulfate (may play a role in synthesis of proteoglycans)
Substrates and products: 3'-phosphoadenylylsulfate + 1-phospho-N-acetylgalactosamine 4-sulfate -> adenosine 3',5'-bisphosphate + 1-phospho-N-acetylgalactosamine 4,6-bissulfate; 3'-phosphoadenylylsulfate + chondroitin -> adenosine 3',5'-bisphosphate + chondroitin 6'-sulfate; 3'-phosphoadenylylsulfate + chondroitin 4-sulfate -> adenosine 3',5'-bisphosphate + chondroitin 4,6-bissulfate (incorporates sulfate into position 6 of the nonreducing N-acetylgalactosamine 4-sulfate end group of chondroitin, no activity with unsulfated chondroitin); 3'-phosphoadenylylsulfate + N-acetylgalactosamine 4-sulfate -> adenosine 3',5'-bisphosphate + N-acetylgalactosamine 4,6-bissulfate; 3'-phosphoadenylylsulfate + UDP-N-acetylgalactosamine 4-sulfate -> adenosine 3',5'-bisphosphate + UDP-N-acetylgalactosamine 4,6-bissulfate; no substrate: GDPmannose; no substrate: UDP-N-acetylglucosamine 6-sulfate; no substrate: UDPgalactose; no substrate: UDP-N-acetylgalactosamine; no substrate: heparin; no substrate: heparan sulfate; no substrate: UDP-N-acetylglucosamine; no substrate: UDP-N-acetylgalactosamine 6-sulfate
Inhibitors (-): CaCl2 (90% inhibition at 5 mM); CoCl2 (50% inhibition at 5 mM); MgCl2 (40% inhibition at 5 mM); MnCl2 (75% inhibition at 5 mM)
KM: 0.00011 mM for 3'-phosphoadenylylsulfate (+ UDP-N-acetylgalactosamine 4-sulfate, pH 7, 37°C); 0.00049 mM for chondroitin 4-sulfate (pH 7, 37°C); 0.027 mM for UDP-N-acetylgalactosamine 4-sulfate (pH 7, 37°C); 0.15 mM for chondroitin (1-phospho-N-acetylgalactosamine 4-sulfate, pH 7, 37°C); 0.36 mM for N-acetylgalactosamine 4-sulfate (pH 7, 37°C)
Source tissue: oviduct
pH optimum: 7
Temperature optimum: 37 °C (assay at)

Habuchi, O.; Miyashita, N. Separation and characterization of chondroitin 6-sulfotransferase and chondroitin 4-sulfotransferase from chick embryo cartilage (1982), Biochim. Biophys. Acta, 717, 414-421.
Organisms: Gallus gallus
Natural substrates and products: 3'-phosphoadenylylsulfate + chondroitin -> adenosine 3',5'-bisphosphate + chondroitin 6'-sulfate (involved in biosynthesis of chondroitin sulfate)
Substrates and products: 3'-phosphoadenylylsulfate + chondroitin -> adenosine 3',5'-bisphosphate + chondroitin 6'-sulfate
Metals and ions: Mn2+ (stimulates)
Activators (+): Basic proteins (stimulate); histone (stimulates, optimum concentration: 0.5 mg/ml); lysozyme (stimulates, optimum concentration: 3.0 mg/ml); polyamines (stimulate); protamine (stimulates, optimum concentration: 0.025 mg/ml); spermidine (stimulates, optimum concentration: 2.5 mM); spermine (stimulates, optimum concentration: 0.6 mM)
Source tissue: epiphysis (cartilage, embryo)
pH optimum: 6.8 (imidazole buffer)
Temperature optimum: 37 °C (assay at)

Sugumaran, G.; Silbert, J.E. Sulfation of chondroitin. Specificity, degree of sulfation, and detergent effects with 4-sulfating and 6-sulfating microsomal systems (1988), J. Biol. Chem., 263, 4673-4678.
Organisms: Gallus gallus
Substrates and products: 3'-phosphoadenylylsulfate + chondroitin -> adenosine 3',5'-bisphosphate + chondroitin 6'-sulfate
Inhibitors (-): no inhibition by detergents of enzyme in chicken cartilage system
Source tissue: epiphysis (cartilage, embryo)

Sugumaran, G.; Cogburn, J.N.; Silbert, J.E. Simultaneous sulfation of endogenous chondroitin sulfate and chondroitin-derived oligosaccharides. Studies with separate 4-sulfating and 6-sulfating microsomal systems (1986), J. Biol. Chem., 261, 12659-12664.
Organisms: Gallus gallus
Substrates and products: 3'-phosphoadenylylsulfate + chondroitin -> adenosine 3',5'-bisphosphate + chondroitin 6'-sulfate; 3'-phosphoadenylylsulfate + chondroitin-derived oligosaccharides -> ?; does not sulfate a non-reducing terminal GalNAc residue when this residue is added concurrently with the sulfation
Source tissue: epiphysis (cartilage, embryo)

Habuchi, O.; Tsuzuki, M.; Takeuchi, I.; Hara, M.; Matsui, Y.; Ashikari, S. Secretion of chondroitin 6-sulfotransferase and chondroitin 4-sulfotransferase from cultured chick embryo chondrocytes (1991), Biochim. Biophys. Acta, 1133, 9-16.
Organisms: Gallus gallus
Substrates and products: 3'-phosphoadenylylsulfate + chondroitin -> adenosine 3',5'-bisphosphate + chondroitin 6'-sulfate
Localisation: Golgi apparatus; embryo chondrocytes release enzyme into the medium under culture conditions
Source tissue: chondrocyte (embryo chondrocytes release enzyme into the cell culture medium)
pH optimum: 5.4

Delfert, D.M.; Conrad, H.E. Sulfation of chondroitin oligosaccharides in vitro. Analysis of sulfation ratios (1985), J. Biol. Chem., 260, 14446-14451.
Organisms: Gallus gallus
Substrates and products: 3'-phosphoadenylylsulfate + chondroitin -> adenosine 3',5'-bisphosphate + chondroitin 6'-sulfate; 3'-phosphoadenylylsulfate + chondroitin-derived oligosaccharides -> ?
Metals and ions: Cu2+ (can partially replace Mn2+ in activation); Mg2+ (can partially replace Mn2+ in activation); Mn2+ (best activator); Ca2+ has no effect; Zn2+ (can partially replace Mn2+ in activation)
Inhibitors (-): EDTA (in absence of added metal ion)
Localisation: microsome
pH optimum: 5.5-8.5
pH range: 4-9 (pH 4.0: about 30% of activity maximum, pH 9.0: about 55% of activity maximum)
Temperature optimum: 37 °C (assay at)

Hollmann, J.; Niemann, R.; Buddecke, E. Purification and characterization of a 3-phosphoadenylylsulfate:chondroitin 6-sulfotransferase from arterial tissue (1986), Biol. Chem. Hoppe-Seyler, 367, 5-13.
Organisms: Bos taurus
Protein: calf
Natural substrates and products: 3'-phosphoadenylylsulfate + chondroitin -> adenosine 3',5'-bisphosphate + chondroitin 6'-sulfate (is believed to act in the course of chondroitin sulfate synthesis in cooperation with, but shortly after the enzymes involved in the chain elongation reaction)
Substrates and products: 3'-phosphoadenylyl sulfate + decasaccharide <=> ?; 3'-phosphoadenylyl sulfate + dodecasaccharide <=> ?; 3'-phosphoadenylyl sulfate + hexasaccharide <=> ?; 3'-phosphoadenylyl sulfate + octasaccharide <=> ?; 3'-phosphoadenylylsulfate + chondroitin -> adenosine 3',5'-bisphosphate + chondroitin 6'-sulfate (specificity towards desulfated chondroitin sulfate and oligosaccharides derived therefrom); 3'-phosphoadenylylsulfate + chondroitin-derived oligosaccharides -> ? (even-numbered oligosaccharides with a glucuronic acid at the nonreducing terminus are active as acceptors, their capacity decreasing with decreasing chain length: dodecasaccharide at 64%, decasaccharide at 55%, octasaccharide at 17%, hexasaccharide at 4% of the chondroitin sulfation)
Metals and ions: Ca2+ (divalent cation required, Mn2+, Mg2+, Ca2+); Mg2+ (divalent cation required, Mn2+, Mg2+, Ca2+); Mn2+ (divalent cation required, Mn2+, Mg2+, Ca2+)
Activators (+): Chondroitin sulfates (competitive inhibitors); lysozyme (stimulates 2fold at 1.5 mg/ml); poly-L-lysine (stimulates 2fold at 1.5 mg/ml); protamine (stimulates 2fold at 1.5 mg/ml); spermidine (stimulates 2fold at 1 mM); spermine (stimulates 2fold at 1 mM)
KM: 0.15 mM for chondroitin; 0.48 mM for dodecasaccharide (derived from chondroitin); 0.9 mM for decasaccharide (derived from chondroitin); 2.5 mM for Octasaccharide (derived from chondroitin); 5 mM for hexasaccharide (derived from chondroitin)
Localisation: cytosol
Source tissue: artery
Subunits: x * 38000, SDS-PAGE
Molecular weight: 38000 Da (x * 38000, SDS-PAGE)
pH optimum: 6 (double pH-optimum: 100% at pH 6.0 and 65% at pH 7.3); 7.3 (double pH-optimum: 100% at pH 6.0 and 65% at pH 7.3)
Purification: calf

Salac, M.L.B.; Mourao, P.A.S. Effects of detergents on the sulfation of chondroitin sulfate by sulfotransferase from chicken embryo epiphyseal cartilage (1991), Biochim. Biophys. Acta, 1074, 130-135.
Organisms: Gallus gallus
Substrates and products: 3'-phosphoadenylylsulfate + chondroitin -> adenosine 3',5'-bisphosphate + chondroitin 6'-sulfate
Activators (+): enzyme is present in supernatant and in particulate fraction, detergent activates indirectly by releasing enzyme into the medium
Localisation: enzyme is present in supernatant and in particulate fraction
Source tissue: epiphysis (cartilage, embryo)
Thermal stability: 60 °C (thermal inactivation)

Habuchi, O.; Matsui, Y.; Kotoya, Y.; Aoyama, Y.; Yasuda, Y.; Noda, M. Purification of chondroitin 6-sulfotransferase secreted from cultured chick embryo chondrocytes (1993), J. Biol. Chem., 268, 21968-21974.
Organisms: Gallus gallus
Substrates and products: 3'-phosphoadenylylsulfate + chondroitin -> adenosine 3',5'-bisphosphate + chondroitin 6'-sulfate; 3'-phosphoadenylylsulfate + corneal keratan sulfate -> ? (product: sulfated product is degraded by keratanase but not by chondroitinase ABC)
Localisation: embryo chondrocytes release enzyme into the medium under culture conditions
Source tissue: chondrocyte (embryo chondrocytes release enzyme into the cell culture medium)
Subunits: dimer (2 * 75000, SDS-PAGE)
Molecular weight: 75000 Da (2 * 75000, SDS-PAGE); 160000 Da (gel filtration)
Temperature optimum: 37 °C (assay at)
Storage: -20°C
Purification: homogeneity

Salac, M.L.B.; Santos, J.A.; Mourao, P.A.S. Protamine increases the affinity of 3-phosphoadenosine 5-phosphosulfate toward a sulfotransferase from chicken embryo epiphyseal cartilage (1986), Biochim. Biophys. Acta, 883, 605-609.
Organisms: Gallus gallus
Substrates and products: 3'-phosphoadenylylsulfate + chondroitin -> adenosine 3',5'-bisphosphate + chondroitin 6'-sulfate
Activators (+): protamine (12fold activation of enzyme activity with totally desulfated chondroitin, 3fold activation with partially sulfated chondroitin)
KM: 0.0091 mM for 3'-phosphoadenylylsulfate (in the presence of protamine, pH 8, 37°C); 0.0333 mM for 3'-phosphoadenylylsulfate (in the absence of protamine, pH 8, 37°C)
Source tissue: epiphysis (cartilage, embryo)
Molecular weight: 150000 Da (gel filtration)
Purification: partial

Momburg, M.; Stuhlsatz, H.W.; Greiling, H. Isolation and substrate specificity of a 3-phosphoadenyl sulfate: chondroitin 6-sulfotransferase from mouse liver (1972), Hoppe-Seyler's Z. Physiol. Chem., 353, 1351-1361.
Organisms: Mus musculus
Substrates and products: 3'-phosphoadenylyl sulfate + native chondroitin <=> adenosine 3',5'-bisphosphate + native chondroitin sulfate; 3'-phosphoadenylylsulfate + chondroitin -> adenosine 3',5'-bisphosphate + chondroitin 6'-sulfate (native chondroitin is the best acceptor, chemically desulfated chondroitin sulfate has the lowest rate of sulfation); adenosine 3',5'-bisphosphate + desulfated chondroitin sulfate <=> 3'-phosphoadenylyl sulfate + desulfated chondroitin; no substrate: hyaluronate; no substrate: heparin; dermatan sulfate and keratan sulfate preparations which contain covalently bound chondroitin sulfate act as sulfate acceptors
Inhibitors (-): 4-chloromercuribenzoate (1 mM); ADP (60% inhibition at 0.12 mM); AMP; ATP; heparin (40% inhibition in the nanomolar range); not: iodoacetamide
KM: 0.018 mM for 3'-phosphoadenylylsulfate (pH 8.2, 37°C); 0.06 mM for native chondroitin (pH 8.2, 37°C); 1.8 mM for Desulfated chondroitin sulfate (pH 8.2, 37°C)
Source tissue: liver
pH optimum: 8.2
Purification: partial

Bhakta, S.; Bartes, A.; Bowman, K.G.; Kao, W.M.; Polsky, I.; Lee, J.K.; Cook, B.N.; Bruehl, R.E.; Rosen, S.D.; Bertozzi, C.R.; Hemmerich, S. Sulfation of N-acetylglucosamine by chondroitin 6-sulfotransferase 2 (GST-5) (2000), J. Biol. Chem., 275, 40226-40234.
Organisms: Homo sapiens, Mus musculus
Protein: Chst7 (Q9EP78) [Mus musculus]
Substrates and products: 3'-phosphoadenylylsulfate + beta-benzyl N-acetylglucosamine -> adenosine 3',5'-bisphosphate + beta-benzyl N-acetylglucosaminesulfate (enzyme does not use alpha-or beta-benzyl N-acetylgalactosamine) [Homo sapiens]

Fukuta, M.; Kobayashi, Y.; Uchimura, K.; Kimata, K.; Habuchi, O. Molecular cloning and expression of human chondroitin 6-sulfotransferase (1998), Biochim. Biophys. Acta, 1399, 57-61.
Organisms: Homo sapiens
Protein: CHST3 (Q7LGC8)
Substrates and products: 3'-phosphoadenylylsulfate + corneal keratan sulfate -> ? (transfers sulfate to position 6 of Gal residues)
Source tissue: brain; fetus

Fukuta, M.; Uchimura, K.; Nakashima, K.; Kato, M.; Kimata, K.; Shinomura, T.; Habuchi, O. Molecular cloning and expression of chick chondrocyte chondroitin 6-sulfotransferase (1995), J. Biol. Chem., 270, 18575-18580.
Organisms: Gallus gallus
Protein: CHST3 (Q92179)
Substrates and products: 3'-phosphoadenylylsulfate + chondroitin -> adenosine 3',5'-bisphosphate + chondroitin 6'-sulfate; 3'-phosphoadenylylsulfate + corneal keratan sulfate -> ?
Post-translational modification: glycoprotein (N-linked glycoprotein)
Molecular weight: 75000 Da (glycolysated enzyme, SDS-PAGE)

Habuchi, O.; Hirahara, Y.; Uchimura, K.; Fukuta, M. Enzymatic sulfation of galactose residue of keratan sulfate by chondroitin 6-sulfotransferase (1996), Glycobiology, 6, 51-57.
Organisms: Gallus gallus
Substrates and products: 3'-phosphoadenylylsulfate + chondroitin -> adenosine 3',5'-bisphosphate + chondroitin 6'-sulfate; 3'-phosphoadenylylsulfate + corneal keratan sulfate -> ?
Metals and ions: Ba2+ (stimulates chondroitin 6-sulfotransferase activity and keratan sulfate sulfotransferase activity); Ca2+ (stimulates chondroitin 6-sulfotransferase activity and keratan sulfate sulfotransferase activity); Co2+ (good activator, stimulates chondroitin 6-sulfotransferase activity and keratan sulfate sulfotransferase activity); Cu2+ (stimulates chondroitin 6-sulfotransferase activity but not keratan sulfate sulfotransferase activity); Mg2+ (stimulates chondroitin 6-sulfotransferase activity and keratan sulfate sulfotransferase activity); Mn2+ (stimulates chondroitin 6-sulfotransferase activity and keratan sulfate sulfotransferase activity); Sr2+ (stimulates chondroitin 6-sulfotransferase activity and keratan sulfate sulfotransferase activity)
Activators (+): protamine
KM: 0.0007 mM for 3'-phosphoadenylylsulfate (pH 6.8, 37°C)
Source tissue: cornea; epiphysis (cartilage, embryo)
pH optimum: 5.8 (chondroitin 6-sulfotransferase activity); 6.2 (keratan sulfate sulfotransferase activity)

Habuchi, O.; Suzuki, Y.; Fukuta, M. Sulfation of sialyl lactosamine oligosaccharides by chondroitin 6-sulfotransferase (1997), Glycobiology, 7, 405-412.
Organisms: Gallus gallus
Substrates and products: 3'-phosphoadenylylsulfate + chondroitin -> adenosine 3',5'-bisphosphate + chondroitin 6'-sulfate; 3'-phosphoadenylylsulfate + corneal keratan sulfate -> ?; overview: sulfation of sialyl lactosamine oligosaccharides
Source tissue: chondrocyte (embryo chondrocytes release enzyme into the cell culture medium)

Kitagawa, H.; Fujita, M.; Ito, N.; Sugahara, K. Molecular cloning and expression of a novel chondroitin 6-O-sulfotransferase (2000), J. Biol. Chem., 275, 21075-21080.
Organisms: Homo sapiens
Protein: CHST7 (Q9NS84)
Substrates and products: 3'-phosphoadenylylsulfate + chondroitin -> adenosine 3',5'-bisphosphate + chondroitin 6'-sulfate (incorporates sulfate exclusively into GalNAc C-6 position); keratan sulfate and oligosaccharides containing the Galbeta1-4GlcNAc sequence hardly serve as acceptors for C6ST-2
Source tissue: brain
Cloning: C6ST-2 isozyme

Tsutsumi, K.; Shimakawa, H.; Kitagawa, H.; Sugahara, K. Functional expression and genomic structure of human chondroitin 6-sulfotransferase (1998), FEBS Lett., 441, 235-241.
Organisms: Homo sapiens
Protein: CHST3 (Q7LGC8)
Substrates and products: 3'-phosphoadenylylsulfate + chondroitin -> adenosine 3',5'-bisphosphate + chondroitin 6'-sulfate (incorporates sulfate exclusively into GalNAc C-6 position); overview: sulfation of chondroitin sulfates
Source tissue: placenta

Uchimura, K.; Kadomatsu, K.; Fan, Q.W.; Muramatsu, H.; Kurosawa, N.; Kaname, T.; Yamamura, K.; Fukuta, M.; Habuchi, O.; Muramatsu, T. Mouse chondroitin 6-sulfotransferase: molecular cloning, characterization and chromosomal mapping (1998), Glycobiology, 8, 489-496.
Organisms: Mus musculus
Protein: Chst3 (O88199)
Substrates and products: 3'-phosphoadenylylsulfate + chondroitin -> adenosine 3',5'-bisphosphate + chondroitin 6'-sulfate; 3'-phosphoadenylylsulfate + corneal keratan sulfate -> ?
Specific activity: 0.000231 µmol/min/mg (recombinant protein expressed in COS-7 cells)
Source tissue: bone marrow (stromal cells); eye; lung; spleen

Uchimura, K.; Kadomatsu, K.; Nishimura, H.; Muramatsu, H.; Nakamura, E.; Kurosawa, N.; Habuchi, O.; El-Fasakhany, F.M.; Yoshikai, Y.; Muramatsu, T. Functional analysis of the chondroitin 6-sulfotransferase gene in relation to lymphocyte subpopulations, brain development, and oversulfated chondroitin sulfates (2002), J. Biol. Chem., 277, 1443-1450.
Organisms: Mus musculus
Protein: wild-type and knock-out mutant
Natural substrates and products: 3'-phosphoadenylylsulfate + chondroitin -> adenosine 3',5'-bisphosphate + chondroitin 6'-sulfate (involved in the maintenance of native T lymphocytes in the spleen)
Substrates and products: 3'-phosphoadenylylsulfate + chondroitin -> adenosine 3',5'-bisphosphate + chondroitin 6'-sulfate
Source tissue: lymph node; spleen

Sawada, T.; Fujii, S.; Nakano, H.; Ohtake, S.; Kimata, K.; Habuchi, O. Synthesis of sulfated phenyl 2-acetamido-2-deoxy-D-galactopyranosides. 4-O-Sulfated phenyl 2-acetamido-2-deoxy-beta-D-galactopyranoside is a competitive acceptor that decreases sulfation of chondroitin sulfate by N-acetylgalactosamine 4-sulfate 6-O-sulfotransferase (2005), Carbohydr. Res., 340, 1983-1996.
Organisms: Homo sapiens
Protein: recombinant enzyme with FLAG-tag
Substrates and products: 3'-phosphoadenylylsulfate + chondroitin 4-sulfate -> adenosine 3',5'-bisphosphate + chondroitin 4,6-bissulfate; 3'-phosphoadenylylsulfate + phenyl 2-acetamido-2-deoxy-4-O-sulfonato-D-galactopyranose -> adenosine 3',5'-bisphosphate + phenyl 2-acetamido-2-deoxy-4,6-di-O-sulfonato-D-galactopyranose
Inhibitors (-): phenyl 2-acetamido-2-deoxy-4-O-sulfonato-D-galactopyranose (competitive, 5 mM, 76% inhibition, specific)
Ki: 0.98 mM for phenyl 2-acetamido-2-deoxy-4-O-sulfonato-D-galactopyranose (pH 6.8, 37°C)
KM: 0.038 mM for chondroitin 4-sulfate (pH 6.8, 37°C)

Yamada, T.; Ohtake, S.; Sato, M.; Habuchi, O. Chondroitin 4-sulphotransferase-1 and chondroitin 6-sulphotransferase-1 are affected differently by uronic acid residues neighbouring the acceptor GalNAc residues (2004), Biochem. J., 384, 567-575.
Organisms: Homo sapiens
Protein: recombinant enzyme
Substrates and products: 3'-phosphoadenylylsulfate + chondroitin -> adenosine 3',5'-bisphosphate + chondroitin 6'-sulfate; 3'-phosphoadenylylsulfate + chondroitin sulfate A -> adenosine 3',5'-bisphosphate + ? (6.2% of the activity with chondroitin); 3'-phosphoadenylylsulfate + chondroitin sulfate C -> adenosine 3',5'-bisphosphate + ? (3% of the activity with chondroitin); 3'-phosphoadenylylsulfate + desulfated dermatan sulfate -> adenosine 3',5'-bisphosphate + ? (95% of the activity with chondroitin); no substrate: dermatan sulfate. Enzyme mainly transfers sulfate to GalNAc residues located in the L-iduronic acid rich region with little preference for the GalNAc residue neighbouring the GlcA residue

Thiele, H.; Sakano, M.; Kitagawa, H.; Sugahara, K.; Rajab, A.; Hoehne, W.; Ritter, H.; Leschik, G.; Nuernberg, P.; Mundlos, S. Loss of chondroitin 6-O-sulfotransferase-1 function results in severe human chondrodysplasia with progressive spinal involvement (2004), Proc. Natl. Acad. Sci. USA, 101, 10155-10160.
Organisms: Homo sapiens
Protein: patients with a distinct form of spondyloepiphyseal dysplasia, SED Omani type
Variants: R304Q (missense mutation found in patients with a distinct form of spondyloepiphyseal dysplasia, SED Omani type, complete loss of activity, resulting in significant reduction of both DELTAHexA-GalNAc(6S) and DELTAHexA(2S)-GalNAc(6S) and elevate levels of DELTAHexA-GalNAc(4S,6S))
Application: medicine (missense mutation R304Q found in patients with a distinct form of spondyloepiphyseal dysplasia, SED Omani type, leads to complete loss of activity, resulting in significant reduction of both DELTAHexA-GalNAc(6S) and DELTAHexA(2S)-GalNAc(6S) and elevated levels of DELTAHexA-GalNAc(4S,6S). Defect in chondroitin sulfate chain sulfation results in chondrodysplasia with major involvement of the spine)

Yusa, A.; Kitajima, K.; Habuchi, O. N-linked oligosaccharides on chondroitin 6-sulfotransferase-1 are required for production of the active enzyme, Golgi localization, and sulfotransferase activity toward keratan sulfate (2006), J. Biol. Chem., 281, 20393-20403.
Organisms: Mus musculus
Protein: Chst3 (O88199) (gene Chst3, C6st, or Gst0; isozyme C6ST-1)
Natural substrates and products: 3'-phosphoadenylyl sulfate + chondroitin -> adenosine 3',5'-bisphosphate + chondroitin 6-sulfate; 3'-phosphoadenylyl sulfate + keratan sulfate -> ?
Inhibitors (-): PNGase F (deglycosylation inactivates the enzyme)
KM: 0.00034 mM for 3'-phosphoadenylyl sulfate (pH 6.8, 37°C, recombinant mutant N250S, with chondroitin); 0.0004 mM for 3'-phosphoadenylyl sulfate (pH 6.8, 37°C, recombinant mutant N457S, with chondroitin); 0.00076 mM for chondroitin (pH 6.8, 37°C, recombinant mutant N250S); 0.00103 mM for chondroitin (pH 6.8, 37°C, recombinant mutant N457S); 0.0011 mM for 3'-phosphoadenylyl sulfate (pH 6.8, 37°C, recombinant wild-type enzyme, with chondroitin); 0.00144 mM for chondroitin (pH 6.8, 37°C, recombinant mutant N413S); 0.00146 mM for chondroitin (pH 6.8, 37°C, recombinant wild-type enzyme); 0.0029 mM for Keratan sulfate (pH 6.8, 37°C, recombinant mutant N413S); 0.0029 mM for 3'-phosphoadenylyl sulfate (pH 6.8, 37°C, recombinant mutant N413S, with keratan sulfate); 0.0038 mM for 3'-phosphoadenylyl sulfate (pH 6.8, 37°C, recombinant wild-type enzyme, with keratan sulfate); 0.00417 mM for 3'-phosphoadenylyl sulfate (pH 6.8, 37°C, recombinant mutant N413S, with chondroitin); 0.005 mM for Keratan sulfate (pH 6.8, 37°C, recombinant wild-type enzyme)
Localisation: Golgi apparatus
Post-translational modification: glycoprotein (the enzyme contains N-linked oligosaccharide side chains, which have essential roles in the generation of the active enzyme and in its keratan sulfate sulfotransferase activity, overview, six potential N-glycosylation sites)
Variants: N250S (site-directed mutagenesis, mutation of a putative N-glycosylation site, deletion of the fourth N-glycosylation site from the N-terminus of the enzyme inhibits production of the active C6ST-1, the mutant remains in the endoplasmic reticulum, while all other wild-type and mutant enzymes are located in the Golgi apparatus); N413S (site-directed mutagenesis, mutation of a putative N-glycosylation site, deletion of the fourth or sixth N-glycosylation site from the N-terminus of the enzyme inhibits production of the active C6ST-1); N457S (site-directed mutagenesis, mutation of a putative N-glycosylation site, deletion of the fifth N-glycosylation site from the N-terminus of the enzyme results in a marked loss of the keratan sulfate sulfotransferase activity); N63S (site-directed mutagenesis, mutation of a putative N-glycosylation site); N74S (site-directed mutagenesis, mutation of a putative N-glycosylation site); N96S (site-directed mutagenesis, mutation of a putative N-glycosylation site)
Subunits: x * 67000, glycosylated recombinant enzyme, SDS-PAGE, x * 54000, deglycosylated recombinant enzyme, SDS-PAGE
Molecular weight: 54000 Da (x * 67000, glycosylated recombinant enzyme, SDS-PAGE, x * 54000, deglycosylated recombinant enzyme, SDS-PAGE); 67000 Da (x * 67000, glycosylated recombinant enzyme, SDS-PAGE, x * 54000, deglycosylated recombinant enzyme, SDS-PAGE)
pH optimum: 6.4 (keratan sulfate sulfotransferase activity, assay at); 6.8 (chondroitin sulfotransferase activity, assay at)
Temperature optimum: 37 °C (assay at)
Cloning: gene C6st, expression of wild-type and mutant FLAG-tagged C6ST-1s in COS-7 cells, addition of tunicamycin completely abolishes N-glycosylation of the recombinant enzyme and enzyme activity, overview
Purification: recombinant wild-type and mutant FLAG-tagged C6ST-1s from COS-7 cells by anti-FLAG-tag immunoaffinity and wheat germ agglutinin affinity chromatography
Names used: C6ST-1; chondroitin 6-sulfotransferase-1

Gruber, H.E.; Ingram, J.; Leslie, K.; Hanley, E.N. Gene expression of types I, II, and VI collagen, aggrecan, and chondroitin-6-sulfotransferase in the human annulus: in situ hybridization findings (2008), Spine J., 8, 810-817.
Organisms: Homo sapiens
Natural substrates and products: 3'-phosphoadenylyl sulfate + chondroitin -> adenosine 3',5'-bisphosphate + chondroitin 6'-sulfate
Source tissue: annulus fibrosus; spinal disc (from surgical disc procedures performed on individuals with herniated discs and degenerative disc disease)
Names used: chondroitin-6-sulfotransferase

Hermanns, P.; Unger, S.; Rossi, A.; Perez-Aytes, A.; Cortina, H.; Bonafe, L.; Boccone, L.; Setzu, V.; Dutoit, M.; Sangiorgi, L.; Pecora, F.; Reicherter, K.; Nishimura, G.; Spranger, J.; Zabel, B.; Superti-Furga, A. Congenital joint dislocations caused by carbohydrate sulfotransferase 3 deficiency in recessive Larsen syndrome and humero-spinal dysostosis (2008), Am. J. Hum. Genet., 82, 1368-1374.
Organisms: Homo sapiens
Protein: CHST3 (Q7LGC8) (gene CHST3)
Natural substrates and products: 3'-phosphoadenylyl sulfate + chondroitin -> adenosine 3',5'-bisphosphate + chondroitin 6'-sulfate
Function: malfunction (deficiency of CHST3 is associated with a phenotype of severe chondrodysplasia with progressive spinal involvement)
Source tissue: fibroblast (dermal)
Variants: L259P (naturally occuring mutation of CHST3 involved in enzyme deficiency and related disease); L307P (naturally occuring mutation of CHST3 involved in enzyme deficiency and related disease); identification of eight naturally occuring CHST3 mutations in six unrelated individuals who presented at birth with congenital joint dislocations with diagnosis of either Larsen syndrome or humero-spinal dysostosis, the patients show reduced enzyme activity and congenital dislocation of the knees, elbow joint dysplasia with subluxation and limited extension, hip dysplasia or dislocation, clubfoot, short stature, and kyphoscoliosis developing in late childhood, genotyping, enzyme mutant phenotypes, overview; R222W (naturally occuring mutation of CHST3 involved in enzyme deficiency and related disease)
Cloning: gene CHST3, gene structure, genotyping
Names used: carbohydrate sulfotransferase 3; CHST3

van Roij, M.H.; Mizumoto, S.; Yamada, S.; Morgan, T.; Tan-Sindhunata, M.B.; Meijers-Heijboer, H.; Verbeke, J.I.; Markie, D.; Sugahara, K.; Robertson, S.P. Spondyloepiphyseal dysplasia, Omani type: further definition of the phenotype (2008), Am. J. Med. Genet. A, 146A, 2376-2384.
Organisms: Homo sapiens
Protein: CHST3 (Q7LGC8) (gene CHST3)
Natural substrates and products: 3'-phosphoadenylyl sulfate + chondroitin -> adenosine 3',5'-bisphosphate + chondroitin 6'-sulfate; the enzyme mediates the sulfation of proteoglycans, particularly chondroitin sulfate, in the extracellular matrix of cartilage
Specific activity: 0.0000005-0.0000011 µmol/min/mg (wild-type activity in fibroblasts)
Localisation: extracellular
Source tissue: cartilage; fibroblast
Variants: L286P (naturally occuring mutation of gene CHST3 causing the Spondyloepiphyseal dysplasia Omani type, almost inactive mutant, phenotype, overview); R304Q (naturally occuring mutation of gene CHST3 causing the Spondyloepiphyseal dysplasia Omani type, phenotype, overview)
pH optimum: 6.8 (assay at)
Temperature optimum: 37 °C (assay at)
Cloning: gene CHST3, expression of wild-type enzyme and mutant L286P in COS-7 cells as soluble FLAG-tagged proteins
Names used: C6ST-1; chondroitin 6-O-sulfotransferase-1

Tuysuz, B.; Mizumoto, S.; Sugahara, K.; Celebi, A.; Mundlos, S.; Turkmen, S. Omani-type spondyloepiphyseal dysplasia with cardiac involvement caused by a missense mutation in CHST3 (2009), Clin. Genet., 75, 375-383.
Organisms: Homo sapiens
Protein: CHST3 (Q7LGC8) (gene CHST3)
Function: malfunction (Omani-type spondyloepiphyseal dysplasia with cardiac involvement caused by a missense mutation in CHST3)
Variants: T141M (homozygous missense mutation leading to a reduction of C6ST-1 activity to 24-29% of the wild type enzyme, the naturally occuring missense mutation in exon 3 of gene CHST3 causes Omani-type spondyloepiphyseal dysplasia with cardiac involvement, phenotype with skeletal features, cardiac involvement including mitral, tricuspid and/or aortic regurgitations and type E brachydactyly, overview)
Cloning: gene CHST3, expression of Flag-tagged wild-type andmutant enzymes
Names used: C6ST-1; chondroitin 6-O-sulfotransferase-1

Kitagawa, H.; Tsutsumi, K.; Ikegami-Kuzuhara, A.; Nadanaka, S.; Goto, F.; Ogawa, T.; Sugahara, K. Sulfation of the galactose residues in the glycosaminoglycan-protein linkage region by recombinant human chondroitin 6-O-sulfotransferase-1 (2008), J. Biol. Chem., 283, 27438-27443.
Organisms: Homo sapiens
Protein: CHST3 (Q7LGC8)
Natural substrates and products: 3'-phosphoadenylyl sulfate + chondroitin -> adenosine 3',5'-bisphosphate + chondroitin 6'-sulfate
Substrates and products: 3'-phosphoadenylyl sulfate + DELTA4HexUAalpha(1->3)Galbeta(1->3)Galbeta(1->4)Xylbeta(1->O)-Ser -> adenosine 3',5'-bisphosphate + DELTA4HexUAalpha(1->3)Gal(6S)beta(1->3)Gal(6S)beta(1->4)Xylbeta(1->O)-Ser (24% of the activity with GlcUAbeta(1->3)Galbeta(1->3)Galbeta(1->4)Xyl-(Gly)Ser-(Gly-Glu)); 3'-phosphoadenylyl sulfate + DELTA4HexUAalpha(1->3)GalNAc(4S)beta(1->4)GlcUAbeta(1->3)Gal(4S)beta(1->3)Galbeta(1->4)Xylbeta(1->O)-Ser -> adenosine 3',5'-bisphosphate + DELTA4HexUAalpha(1->3)GalNAc(4S)beta(1->4)GlcUAbeta(1->3)Gal(4S)beta(1->3)Gal(6S)beta(1->4)Xylbeta(1->O)-Ser (270% of the activity with GlcUAbeta(1->3)Galbeta(1->3)Galbeta(1->4)Xyl-(Gly)Ser-(Gly-Glu)); 3'-phosphoadenylyl sulfate + DELTA4HexUAalpha(1->3)GalNAc(4S)beta(1->4)GlcUAbeta(1->3)Galbeta(1->3)Galbeta(1->4)Xylbeta(1->O)-Ser -> adenosine 3',5'-bisphosphate + DELTA4HexUAalpha(1->3)GalNAc(4S)beta(1->4)GlcUAbeta(1->3)Gal(6S)beta(1->3)Gal(6S)beta(1->4)Xylbeta(1->O)-Ser (260% of the activity with GlcUAbeta(1->3)Galbeta(1->3)Galbeta(1->4)Xyl-(Gly)Ser-(Gly-Glu)); 3'-phosphoadenylyl sulfate + DELTA4HexUAalpha(1->3)GalNAc(6S)beta(1->4)GlcUAbeta(1->3)Gal-Gal(6S)beta(1->4)Xyl-ol -> adenosine 3',5'-bisphosphate + DELTA4HexUAalpha(1->3)GalNAc(6S)beta(1->4)GlcUAbeta(1->3)Gal(6S)beta(1->3)Gal(6S)beta(1->4)Xyl-ol (360% of the activity with GlcUAbeta(1->3)Galbeta(1->3)Galbeta(1->4)Xyl-(Gly)Ser-(Gly-Glu)); 3'-phosphoadenylyl sulfate + DELTA4HexUAalpha(1->3)GalNAc(6S)beta(1->4)GlcUAbeta(1->3)Galbeta(1->3)Galbeta(1->4)Xyl(2P)-ol -> adenosine 3',5'-bisphosphate + DELTA4HexUAalpha(1->3)GalNAc(6S)beta(1->4)GlcUAbeta(1->3)Gal(6S)beta(1->3)-Galbeta(1->4)Xyl(2P)-ol (290% of the activity with GlcUAbeta(1->3)Galbeta(1->3)Galbeta(1->4)Xyl-(Gly)Ser-(Gly-Glu)); 3'-phosphoadenylyl sulfate + DELTA4HexUAalpha(1->4)GlcNAc(6S)-GlcUAbeta(1->3)Galbeta(1->3)Galbeta(1->4)Xylbeta(1->O)-Ser -> adenosine 3',5'-bisphosphate + DELTA4HexUAalpha(1->4)GlcNAc(6S)beta(1->3)GlcUAbeta(1->3)Gal(6S)beta(1->3)Gal(6S)beta(1->4)Xylbeta(1->O)-Ser (17% of the activity with GlcUAbeta(1->3)Galbeta(1->3)Galbeta(1->4)Xyl-(Gly)Ser-(Gly-Glu)); 3'-phosphoadenylyl sulfate + Galbeta(1->3)Galbeta(1->4)Xylbeta(1->O)-Ser -> adenosine 3',5'-bisphosphate + Gal(6S)beta(1->3)Gal(6S)beta(1->4)Xylbeta(1->O)-Ser (4% of the activity with GlcUAbeta(1->3)Galbeta(1->3)Galbeta(1->4)Xyl-(Gly)Ser-(Gly-Glu)); 3'-phosphoadenylyl sulfate + GalNAcbeta(1->4)GlcUAbeta(1->3)Galbeta(1->3)Galbeta(1->4)Xylbeta(1->O)-Ser -> adenosine 3',5'-bisphosphate + GalNAc(6S)beta(1->4)GlcUAbeta(1->3)Gal(6S)beta(1->3)Gal(6S)beta(1->4)Xylbeta(1->O)-Ser (84% of the activity with GlcUAbeta(1->3)Galbeta(1->3)Galbeta(1->4)Xyl-(Gly)Ser-(Gly-Glu)); 3'-phosphoadenylyl sulfate + GlcNAcalpha(1->4)GlcUAbeta(1->3)Galbeta(1->3)Galbeta(1->4)Xylbeta(1->O)-Ser -> adenosine 3',5'-bisphosphate + GlcNAcalpha(1->4)GlcUAbeta(1->3)Gal(6S)beta(1->3)Gal(6S)beta(1->4)Xylbeta(1->O)-Ser (2% of the activity with GlcUAbeta(1->3)Galbeta(1->3)Galbeta(1->4)Xyl-(Gly)Ser-(Gly-Glu)); 3'-phosphoadenylyl sulfate + GlcUAbeta(1->3)Gal(4S)beta(1->3)Galbeta(1->4)Xylbeta(1->O)-Ser -> adenosine 3',5'-bisphosphate + GlcUAbeta(1->3)Gal(4S)beta(1->3)Gal(6S)beta(1->4)Xylbeta(1->O)-Ser (20% of the activity with GlcUAbeta(1->3)Galbeta(1->3)Galbeta(1->4)Xyl-(Gly)Ser-(Gly-Glu)); 3'-phosphoadenylyl sulfate + GlcUAbeta(1->3)Galbeta(1->3)Galbeta(1->4)Xyl-(Gly)Ser-(Gly-Glu) -> adenosine 3',5'-bisphosphate + GlcUAbeta(1->3)Gal(6S)beta(1->3)Gal(6S)beta(1->4)Xyl-(Gly)Ser-(Gly-Glu); 3'-phosphoadenylyl sulfate + GlcUAbeta(1->3)Galbeta(1->3)Galbeta(1->4)Xylbeta(1->O)-Ser -> adenosine 3',5'-bisphosphate + GlcUAbeta(1->3)Gal(6S)beta(1->3)Gal(6S)beta(1->4)Xylbeta(1->O)-Ser (8% of the activity with GlcUAbeta(1->3)Galbeta(1->3)Galbeta(1->4)Xyl-(Gly)Ser-(Gly-Glu)); 3'-phosphoadenylyl sulfate + GlcUAbeta(1->3)GalNAc(4S)beta(1->4)GlcUAbeta(1->3)Gal(4S)beta(1->3)Galbeta(1->4)Xylbeta(1->O)-Ser -> adenosine 3',5'-bisphosphate + GlcUAbeta(1->3)GalNAc(4S)beta(1->4)GlcUAbeta(1->3)Gal(4S)beta(1->3)Gal(6S)beta(1->4)Xylbeta(1->O)-Ser (250% of the activity with GlcUAbeta(1->3)Galbeta(1->3)Galbeta(1->4)Xyl-(Gly)Ser-(Gly-Glu))
Substrates and products: 3'-phosphoadenylyl sulfate + GlcUAbeta(1->3)GalNAcbeta(1->4)GlcUAbeta(1->3)Galbeta(1->3)Galbeta(1->4)Xylbeta(1->O)-Ser -> adenosine 3',5'-bisphosphate + GlcUAbeta(1->3)GalNAc(6S)beta(1->3)GlcUAbeta(1->3)Gal(6S)beta(1->3)Gal(6S)beta(1->4)Xylbeta(1->O)-Ser (130% of the activity with GlcUAbeta(1->3)Galbeta(1->3)Galbeta(1->4)Xyl-(Gly)Ser-(Gly-Glu))
KM: 0.05 mM for GlcUAbeta(1->3)GalNAc(4S)beta(1->4)GlcUAbeta(1->3)Gal(4S)beta(1->3)Galbeta(1->4)Xylbeta(1->O)-Ser (pH 6.8, 37°C)
Source tissue: placenta
Names used: C6ST-1; chondroitin 6-O-sulfotransferase-1